Pathway: propanoyl-CoA degradation
Organism: Streptomyces virginiae (Streptomyces cinnamonensis)

Class: Metabolic intermediate metabolism

Sub-pathway: succinyl-CoA from propanoyl-CoA
Step 3 of 3: Methylmalonyl-CoA mutase small subunit, gene mutA, UniProt Q05064, EC 5.4.99.2
  (R)-methylmalonyl-CoA = succinyl-CoA [RHEA:22888]
  Cofactors: adenosylcob(III)alamin
  Function: Catalyzes the isomerization of succinyl-CoA to methylmalonyl-CoA during synthesis of propionate from tricarboxylic acid-cycle intermediates. This conversion most likely represents an important source of building blocks for polyketide antibiotic biosynthesis. It is unable to catalyze the conversion of isobutyryl-CoA into N-butyryl-CoA.
